methacrylyl-CoA (Homo sapiens): relations recorded in Recon X
Pathway Commons derived these pairs by rule from the database's reactions. Any PMIDs belong to those reactions, and may not test the pair.

methacrylyl-CoA is produced from (S)-3-hydroxyisobutyryl-CoA [PMID 9073515]; FAD [PMID 11013134]; coenzyme Q10 [PMID 3597357, 6401712, 6874697, 12855692]; isobutyryl-CoA(4-) [PMID 3597357, 6401712, 6874697, 9889013, 11013134, 12359132 and 2 more].
methacrylyl-CoA is used to produce (S)-3-hydroxyisobutyryl-CoA [PMID 9073515, 26251176]; 3-hydroxy-2-methylpropanoyl-CoA(4-) [PMID 10671535, 12467702].